Reaction: NADH (MNXM10) + ipsdienone (MNXM145812) + H(+) (MNXM1) = (4R)-ipsdienol (MNXM30116) + NAD(+) (MNXM8)
Mass and charge balanced.
Compounds:
- NADH (MNXM10; chebi:57945), C21H27N7O14P2, charge -2, SMILES NC(=O)C1=CN([C@@H]2O[C@H](COP(=O)([O-])OP(=O)([O-])OC[C@H]3O[C@@H](N4C=NC5=C4N=CN=C5N)[C@H](O)[C@@H]3O)[C@@H](O)[C@H]2O)C=CC1
- ipsdienone (MNXM145812; chebi:84966), C10H14O, charge 0, SMILES C=CC(=C)CC(=O)C=C(C)C
- H(+) (MNXM1; mnx:PROTON), H, charge 1, SMILES [H+]
- (4R)-ipsdienol (MNXM30116; chebi:84970), C10H16O, charge 0, SMILES C=CC(=C)C[C@@H](O)C=C(C)C
- NAD(+) (MNXM8; chebi:57540), C21H26N7O14P2, charge -1, SMILES NC(=O)C1=CC=C[N+]([C@@H]2O[C@H](COP(=O)([O-])OP(=O)([O-])OC[C@H]3O[C@@H](N4C=NC5=C4N=CN=C5N)[C@H](O)[C@@H]3O)[C@@H](O)[C@H]2O)=C1

The same reaction in each source database:
- KEGG: (R)-Ipsdienol + NAD+ <=> Ipsdienone + NADH + H+
- Rhea: (4R)-ipsdienol + NAD(+) = ipsdienone + NADH + H(+)

Names: (R)-ipsdienol:NAD+ oxidoreductase; ipsdienol dehydrogenase
EC numbers: 1.1.1.386 (ipsdienol dehydrogenase)
Source identifiers: KEGG R10918, Rhea 45120
MetaNetX MNXR114229
